Carbazole: biotransformation pathway (enviPath, EAWAG-BBD)

Carbazole (CAR), a heterocyclic aromatic compound containing a dibenzopyrrole system, is produced during coal gasification and in cigarette smoke. Coal tar produced at high temperature contains an average of 1.5% carbazole. Several thousand tons of carbazole are produced each year from coal tar and crude oil. It is used widely in synthesis of dyes, pharmaceuticals, and plastics and is a suspected carcinogen. This pathway was proposed based on the identification of metabolites and the comparison with other aromatic compound degradative pathways such as biphenyl and naphthalene ([http://www.ncbi.nlm.nih.gov/pubmed/9244273|Sato et al., 1997]).